Goserelin
Homo sapiens, Comparative Toxicogenomics Database, MeSH D017273

Goserelin results in decreased expression of protein:
- ESR1, PGR, TP53 (PMID 16973256)
- FSHB (PMID 25566615)

Goserelin results in increased expression of protein:
- BCL2 (PMID 16973256)

Goserelin results in decreased secretion of protein:
- KLK3 (PMID 16753443)

Goserelin results in increased secretion of protein:
- KLK3 (PMID 16753443)

Interactions in context:
- [Goserelin co-treated with bicalutamide] results in decreased expression of AR protein (PMID 24323034)
- [Goserelin co-treated with Dutasteride co-treated with bicalutamide co-treated with Ketoconazole] results in decreased expression of AR protein (PMID 24323034)
- [Goserelin co-treated with Dutasteride co-treated with bicalutamide] results in decreased expression of AR protein (PMID 24323034)
- [Goserelin co-treated with Dutasteride] results in decreased expression of AR protein (PMID 24323034)
- [Goserelin co-treated with kuntai capsule] affects the expression of BGLAP protein (PMID 25566615)
- [Goserelin co-treated with kuntai capsule] results in decreased expression of FSHB protein (PMID 25566615)
- [Goserelin co-treated with bicalutamide] results in decreased expression of KLK3 protein (PMID 24323034)
- [Goserelin co-treated with Dutasteride co-treated with bicalutamide co-treated with Ketoconazole] results in decreased expression of KLK3 protein (PMID 24323034)
- [Goserelin co-treated with Dutasteride co-treated with bicalutamide] results in decreased expression of KLK3 protein (PMID 24323034)
- [Goserelin co-treated with Dutasteride] results in decreased expression of KLK3 protein (PMID 24323034)
- [Goserelin co-treated with bicalutamide] results in decreased expression of TMPRSS2 protein (PMID 24323034)
- [Goserelin co-treated with Dutasteride co-treated with bicalutamide co-treated with Ketoconazole] results in decreased expression of TMPRSS2 protein (PMID 24323034)
- [Goserelin co-treated with Dutasteride co-treated with bicalutamide] results in decreased expression of TMPRSS2 protein (PMID 24323034)
- [Goserelin co-treated with Dutasteride] results in decreased expression of TMPRSS2 protein (PMID 24323034)

Effects on cell and tissue processes:
- [Goserelin co-treated with bicalutamide] affects androgen metabolic process, in Tissues (PMID 24323034)
- [[Goserelin co-treated with bicalutamide] affects androgen metabolic process] which results in decreased abundance of Dihydrotestosterone, in Serum (PMID 24323034)
- [[Goserelin co-treated with bicalutamide] affects androgen metabolic process] which results in decreased abundance of Testosterone, in Serum (PMID 24323034)
- [Goserelin co-treated with Dutasteride] affects androgen metabolic process, in Tissues (PMID 24323034)
- [[Goserelin co-treated with Dutasteride] affects androgen metabolic process] which results in decreased abundance of Dihydrotestosterone, in Prostate (PMID 24323034)
- [[Goserelin co-treated with Dutasteride] affects androgen metabolic process] which results in decreased abundance of Dihydrotestosterone, in Serum (PMID 24323034)
- [[Goserelin co-treated with Dutasteride] affects androgen metabolic process] which results in decreased abundance of Testosterone, in Serum (PMID 24323034)
- [[Goserelin co-treated with Dutasteride] affects androgen metabolic process] which results in increased abundance of Testosterone, in Prostate (PMID 24323034)
- [Goserelin co-treated with Dutasteride co-treated with bicalutamide] affects androgen metabolic process, in Tissues (PMID 24323034)
- [[Goserelin co-treated with Dutasteride co-treated with bicalutamide] affects androgen metabolic process] which results in decreased abundance of Androsterone, in Serum (PMID 24323034)
- [[Goserelin co-treated with Dutasteride co-treated with bicalutamide] affects androgen metabolic process] which results in decreased abundance of Dihydrotestosterone, in Prostate (PMID 24323034)
- [[Goserelin co-treated with Dutasteride co-treated with bicalutamide] affects androgen metabolic process] which results in decreased abundance of Dihydrotestosterone, in Serum (PMID 24323034)
- [[Goserelin co-treated with Dutasteride co-treated with bicalutamide] affects androgen metabolic process] which results in decreased abundance of Testosterone, in Serum (PMID 24323034)
- [[Goserelin co-treated with Dutasteride co-treated with bicalutamide] affects androgen metabolic process] which results in increased abundance of Androstenedione, in Prostate (PMID 24323034)
- [[Goserelin co-treated with Dutasteride co-treated with bicalutamide] affects androgen metabolic process] which results in increased abundance of Testosterone, in Prostate (PMID 24323034)
- [Goserelin co-treated with Dutasteride co-treated with bicalutamide co-treated with Ketoconazole] affects androgen metabolic process, in Tissues (PMID 24323034)
- [[Goserelin co-treated with Dutasteride co-treated with bicalutamide co-treated with Ketoconazole] affects androgen metabolic process] which results in decreased abundance of Androsterone, in Serum (PMID 24323034)
- [[Goserelin co-treated with Dutasteride co-treated with bicalutamide co-treated with Ketoconazole] affects androgen metabolic process] which results in decreased abundance of Dehydroepiandrosterone, in Serum (PMID 24323034)
- [[Goserelin co-treated with Dutasteride co-treated with bicalutamide co-treated with Ketoconazole] affects androgen metabolic process] which results in decreased abundance of Dehydroepiandrosterone Sulfate, in Serum (PMID 24323034)
- [[Goserelin co-treated with Dutasteride co-treated with bicalutamide co-treated with Ketoconazole] affects androgen metabolic process] which results in decreased abundance of Dihydrotestosterone, in Prostate (PMID 24323034)
- [[Goserelin co-treated with Dutasteride co-treated with bicalutamide co-treated with Ketoconazole] affects androgen metabolic process] which results in decreased abundance of Dihydrotestosterone, in Serum (PMID 24323034)
- [[Goserelin co-treated with Dutasteride co-treated with bicalutamide co-treated with Ketoconazole] affects androgen metabolic process] which results in decreased abundance of Testosterone, in Serum (PMID 24323034)
- [[Goserelin co-treated with Dutasteride co-treated with bicalutamide co-treated with Ketoconazole] affects androgen metabolic process] which results in increased abundance of Androstenedione, in Prostate (PMID 24323034)
- [[Goserelin co-treated with Dutasteride co-treated with bicalutamide co-treated with Ketoconazole] affects androgen metabolic process] which results in increased abundance of Testosterone, in Prostate (PMID 24323034)
